RASA3 (RAS p21 protein activator 3)
Signalling relations curated in SPIKE. Organism: Homo sapiens.

- Member of: RASGAPs (family)